Relations of Homo sapiens MIR3118-3 in Comparative Toxicogenomics Database, through Pathway Commons

MIR3118-3 is affected by chromium(6+) [PMID 35101437].